MNXR206914: reaction in the MetaNetX namespace

Reaction: Sm (D18:1/21:0), Sphingomyelin (MNXM1560755) [side 1] = Sm (D18:1/21:0), Sphingomyelin (MNXM1560755) [side 2]
Mass and charge balanced. Transport between compartments.
Compounds:
- Sm (D18:1/21:0), Sphingomyelin (MNXM1560755; vmhM:sphmyln18121_hs), C44H90N2O6P, charge 1, SMILES CCCCCCCCCCCCCC=CC(O)C(COP(=O)(O)OCC[N+](C)(C)C)N=C(O)CCCCCCCCCCCCCCCCCCCC

The same reaction in each source database:
- VMH SPHMYLN18121_hs_SECt: Sm (D18:1/21:0), Sphingomyelin [cytosol] => Sm (D18:1/21:0), Sphingomyelin [extracellular]
- VMH SPHMYLN18121_hs_t1: Sm (D18:1/21:0), Sphingomyelin [extracellular] => Sm (D18:1/21:0), Sphingomyelin [cytosol]
